benzyl alcohol + O2 = benzaldehyde + H2O2
Rhea reaction RHEA:80383

Left side:
- benzyl alcohol: CHEBI:17987; formula C7H8O, charge 0; SMILES OCc1ccccc1
- O2 [dioxygen]: CHEBI:15379; formula O2, charge 0; SMILES O=O
Right side:
- benzaldehyde: CHEBI:17169; formula C7H6O, charge 0; SMILES O=Cc1ccccc1
- H2O2 [hydrogen peroxide]: CHEBI:16240; formula H2O2, charge 0; SMILES OO
Reaction SMILES (left to right): OCC1=CC=CC=C1.O=O>>[H]C(=O)C1=CC=CC=C1.[H]OO[H]
Status: approved, chemically balanced.
Gene Ontology function: GO:0047682 aryl-alcohol oxidase activity
Specific form of: an aromatic primary alcohol + O2 = an aromatic aldehyde + H2O2 (RHEA:17541)

Literature: PMID:10809692
